PathWhiz transport with no transporter recorded (Bos taurus)

PE(16:1(9Z)/20:0): Endoplasmic Reticulum Membrane => Mitochondrial membrane
PC(16:1(9Z)/20:0): Endoplasmic Reticulum Membrane <=> Mitochondrial membrane
PE(16:1(9Z)/20:1(11Z)): Mitochondrial Inner Membrane => Mitochondrial membrane
PE(16:1(9Z)/20:1(11Z)): Endoplasmic Reticulum Membrane => Mitochondrial membrane
PC(16:1(9Z)/20:1(11Z)): Endoplasmic Reticulum Membrane <=> Mitochondrial membrane
PE(16:1(9Z)/20:2(11Z,14Z)): Mitochondrial Inner Membrane => Mitochondrial membrane
PE(16:1(9Z)/20:2(11Z,14Z)): Endoplasmic Reticulum Membrane => Mitochondrial membrane
PC(16:1(9Z)/20:2(11Z,14Z)): Endoplasmic Reticulum Membrane <=> Mitochondrial membrane
PE(16:1(9Z)/20:3(5Z,8Z,11Z)): Mitochondrial Inner Membrane => Mitochondrial membrane
PE(16:1(9Z)/20:3(5Z,8Z,11Z)): Endoplasmic Reticulum Membrane => Mitochondrial membrane
PC(16:1(9Z)/20:3(5Z,8Z,11Z)): Endoplasmic Reticulum Membrane <=> Mitochondrial membrane
PE(16:1(9Z)/20:3(8Z,11Z,14Z)): Mitochondrial Inner Membrane => Mitochondrial membrane
PE(16:1(9Z)/20:3(8Z,11Z,14Z)): Endoplasmic Reticulum Membrane => Mitochondrial membrane
PC(16:1(9Z)/20:3(8Z,11Z,14Z)): Endoplasmic Reticulum Membrane <=> Mitochondrial membrane
PE(16:1(9Z)/20:4(5Z,8Z,11Z,14Z)): Mitochondrial Inner Membrane => Mitochondrial membrane
PE(16:1(9Z)/20:4(5Z,8Z,11Z,14Z)): Endoplasmic Reticulum Membrane => Mitochondrial membrane
PC(16:1(9Z)/20:4(5Z,8Z,11Z,14Z)): Endoplasmic Reticulum Membrane <=> Mitochondrial membrane
PE(16:1(9Z)/20:4(8Z,11Z,14Z,17Z)): Mitochondrial Inner Membrane => Mitochondrial membrane
PE(16:1(9Z)/20:4(8Z,11Z,14Z,17Z)): Endoplasmic Reticulum Membrane => Mitochondrial membrane
PC(16:1(9Z)/20:4(8Z,11Z,14Z,17Z)): Endoplasmic Reticulum Membrane <=> Mitochondrial membrane
PE(16:1(9Z)/20:5(5Z,8Z,11Z,14Z,17Z)): Mitochondrial Inner Membrane => Mitochondrial membrane
PE(16:1(9Z)/20:5(5Z,8Z,11Z,14Z,17Z)): Endoplasmic Reticulum Membrane => Mitochondrial membrane
PC(16:1(9Z)/20:5(5Z,8Z,11Z,14Z,17Z)): Endoplasmic Reticulum Membrane <=> Mitochondrial membrane
PE(16:1(9Z)/22:0): Mitochondrial Inner Membrane => Mitochondrial membrane
PE(16:1(9Z)/22:0): Endoplasmic Reticulum Membrane => Mitochondrial membrane
PC(16:1(9Z)/22:0): Endoplasmic Reticulum Membrane <=> Mitochondrial membrane
PE(16:1(9Z)/22:1(13Z)): Mitochondrial Inner Membrane => Mitochondrial membrane
PE(16:1(9Z)/22:1(13Z)): Endoplasmic Reticulum Membrane => Mitochondrial membrane
PC(16:1(9Z)/22:1(13Z)): Endoplasmic Reticulum Membrane <=> Mitochondrial membrane
PE(16:1(9Z)/22:2(13Z,16Z)): Mitochondrial Inner Membrane => Mitochondrial membrane
PE(16:1(9Z)/22:2(13Z,16Z)): Endoplasmic Reticulum Membrane => Mitochondrial membrane
PC(16:1(9Z)/22:2(13Z,16Z)): Endoplasmic Reticulum Membrane <=> Mitochondrial membrane
PE(16:1(9Z)/22:4(7Z,10Z,13Z,16Z)): Mitochondrial Inner Membrane => Mitochondrial membrane
PE(16:1(9Z)/22:4(7Z,10Z,13Z,16Z)): Endoplasmic Reticulum Membrane => Mitochondrial membrane
PC(16:1(9Z)/22:4(7Z,10Z,13Z,16Z)): Endoplasmic Reticulum Membrane <=> Mitochondrial membrane
PE(16:1(9Z)/22:5(4Z,7Z,10Z,13Z,16Z)): Mitochondrial Inner Membrane => Mitochondrial membrane
PE(16:1(9Z)/22:5(4Z,7Z,10Z,13Z,16Z)): Endoplasmic Reticulum Membrane => Mitochondrial membrane
PC(16:1(9Z)/22:5(4Z,7Z,10Z,13Z,16Z)): Endoplasmic Reticulum Membrane <=> Mitochondrial membrane
PE(16:1(9Z)/22:5(7Z,10Z,13Z,16Z,19Z)): Mitochondrial Inner Membrane => Mitochondrial membrane
PE(16:1(9Z)/22:5(7Z,10Z,13Z,16Z,19Z)): Endoplasmic Reticulum Membrane => Mitochondrial membrane
PC(16:1(9Z)/22:5(7Z,10Z,13Z,16Z,19Z)): Endoplasmic Reticulum Membrane <=> Mitochondrial membrane
PE(16:1(9Z)/22:6(4Z,7Z,10Z,13Z,16Z,19Z)): Mitochondrial Inner Membrane => Mitochondrial membrane
PE(16:1(9Z)/22:6(4Z,7Z,10Z,13Z,16Z,19Z)): Endoplasmic Reticulum Membrane => Mitochondrial membrane
PC(16:1(9Z)/22:6(4Z,7Z,10Z,13Z,16Z,19Z)): Endoplasmic Reticulum Membrane <=> Mitochondrial membrane
PE(16:1(9Z)/24:0): Mitochondrial Inner Membrane => Mitochondrial membrane
PE(16:1(9Z)/24:0): Endoplasmic Reticulum Membrane => Mitochondrial membrane
PC(16:1(9Z)/24:0): Endoplasmic Reticulum Membrane <=> Mitochondrial membrane
PE(16:1(9Z)/24:1(15Z)): Mitochondrial Inner Membrane => Mitochondrial membrane
PE(16:1(9Z)/24:1(15Z)): Endoplasmic Reticulum Membrane => Mitochondrial membrane
PC(16:1(9Z)/24:1(15Z)): Endoplasmic Reticulum Membrane <=> Mitochondrial membrane
PE(18:0/18:0): Mitochondrial Inner Membrane => Mitochondrial membrane
PE(18:0/18:0): Endoplasmic Reticulum Membrane => Mitochondrial membrane
PC(18:0/18:0): Endoplasmic Reticulum Membrane <=> Mitochondrial membrane
PE(18:0/18:1(11Z)): Mitochondrial Inner Membrane => Mitochondrial membrane
PE(18:0/18:1(11Z)): Endoplasmic Reticulum Membrane => Mitochondrial membrane
PC(18:0/18:1(11Z)): Endoplasmic Reticulum Membrane <=> Mitochondrial membrane
PE(18:0/18:1(9Z)): Mitochondrial Inner Membrane => Mitochondrial membrane
PE(18:0/18:1(9Z)): Endoplasmic Reticulum Membrane => Mitochondrial membrane
PC(18:0/18:1(9Z)): Endoplasmic Reticulum Membrane <=> Mitochondrial membrane
PE(18:0/18:2(9Z,12Z)): Mitochondrial Inner Membrane => Mitochondrial membrane
PE(18:0/18:2(9Z,12Z)): Endoplasmic Reticulum Membrane => Mitochondrial membrane
PC(18:0/18:2(9Z,12Z)): Endoplasmic Reticulum Membrane <=> Mitochondrial membrane
PE(18:0/18:3(6Z,9Z,12Z)): Mitochondrial Inner Membrane => Mitochondrial membrane
PE(18:0/18:3(6Z,9Z,12Z)): Endoplasmic Reticulum Membrane => Mitochondrial membrane
PC(18:0/18:3(6Z,9Z,12Z)): Endoplasmic Reticulum Membrane <=> Mitochondrial membrane
PE(18:0/18:3(9Z,12Z,15Z)): Mitochondrial Inner Membrane => Mitochondrial membrane
PE(18:0/18:3(9Z,12Z,15Z)): Endoplasmic Reticulum Membrane => Mitochondrial membrane
PC(18:0/18:3(9Z,12Z,15Z)): Endoplasmic Reticulum Membrane <=> Mitochondrial membrane
PE(18:0/18:4(6Z,9Z,12Z,15Z)): Mitochondrial Inner Membrane => Mitochondrial membrane
PE(18:0/18:4(6Z,9Z,12Z,15Z)): Endoplasmic Reticulum Membrane => Mitochondrial membrane
PC(18:0/18:4(6Z,9Z,12Z,15Z)): Endoplasmic Reticulum Membrane <=> Mitochondrial membrane
PE(18:0/20:0): Mitochondrial Inner Membrane => Mitochondrial membrane
PE(18:0/20:0): Endoplasmic Reticulum Membrane => Mitochondrial membrane
PC(18:0/20:0): Endoplasmic Reticulum Membrane <=> Mitochondrial membrane
PE(18:0/20:1(11Z)): Mitochondrial Inner Membrane => Mitochondrial membrane
PE(18:0/20:1(11Z)): Endoplasmic Reticulum Membrane => Mitochondrial membrane
PC(18:0/20:1(11Z)): Endoplasmic Reticulum Membrane <=> Mitochondrial membrane
PE(18:0/20:2(11Z,14Z)): Mitochondrial Inner Membrane => Mitochondrial membrane
PE(18:0/20:2(11Z,14Z)): Endoplasmic Reticulum Membrane => Mitochondrial membrane
PC(18:0/20:2(11Z,14Z)): Endoplasmic Reticulum Membrane <=> Mitochondrial membrane
PE(18:0/20:3(5Z,8Z,11Z)): Mitochondrial Inner Membrane => Mitochondrial membrane
PE(18:0/20:3(5Z,8Z,11Z)): Endoplasmic Reticulum Membrane => Mitochondrial membrane
PC(18:0/20:3(5Z,8Z,11Z)): Endoplasmic Reticulum Membrane <=> Mitochondrial membrane
PE(18:0/20:3(8Z,11Z,14Z)): Mitochondrial Inner Membrane => Mitochondrial membrane
PE(18:0/20:3(8Z,11Z,14Z)): Endoplasmic Reticulum Membrane => Mitochondrial membrane
PC(18:0/20:3(8Z,11Z,14Z)): Endoplasmic Reticulum Membrane <=> Mitochondrial membrane
PE(18:0/20:4(5Z,8Z,11Z,14Z)): Mitochondrial Inner Membrane => Mitochondrial membrane
PE(18:0/20:4(5Z,8Z,11Z,14Z)): Endoplasmic Reticulum Membrane => Mitochondrial membrane
PC(18:0/20:4(5Z,8Z,11Z,14Z)): Endoplasmic Reticulum Membrane <=> Mitochondrial membrane
PE(18:0/20:4(8Z,11Z,14Z,17Z)): Mitochondrial Inner Membrane => Mitochondrial membrane
PE(18:0/20:4(8Z,11Z,14Z,17Z)): Endoplasmic Reticulum Membrane => Mitochondrial membrane
PC(18:0/20:4(8Z,11Z,14Z,17Z)): Endoplasmic Reticulum Membrane <=> Mitochondrial membrane
PE(18:0/20:5(5Z,8Z,11Z,14Z,17Z)): Mitochondrial Inner Membrane => Mitochondrial membrane
PE(18:0/20:5(5Z,8Z,11Z,14Z,17Z)): Endoplasmic Reticulum Membrane => Mitochondrial membrane
PC(18:0/20:5(5Z,8Z,11Z,14Z,17Z)): Endoplasmic Reticulum Membrane <=> Mitochondrial membrane
PE(18:0/22:0): Mitochondrial Inner Membrane => Mitochondrial membrane
PE(18:0/22:0): Endoplasmic Reticulum Membrane => Mitochondrial membrane
PC(18:0/22:0): Endoplasmic Reticulum Membrane <=> Mitochondrial membrane
PE(18:0/22:1(13Z)): Mitochondrial Inner Membrane => Mitochondrial membrane
PE(18:0/22:1(13Z)): Endoplasmic Reticulum Membrane => Mitochondrial membrane
PC(18:0/22:1(13Z)): Endoplasmic Reticulum Membrane <=> Mitochondrial membrane
PE(18:0/22:2(13Z,16Z)): Mitochondrial Inner Membrane => Mitochondrial membrane
PE(18:0/22:2(13Z,16Z)): Endoplasmic Reticulum Membrane => Mitochondrial membrane
PC(18:0/22:2(13Z,16Z)): Endoplasmic Reticulum Membrane <=> Mitochondrial membrane
PE(18:0/22:4(7Z,10Z,13Z,16Z)): Mitochondrial Inner Membrane => Mitochondrial membrane
PE(18:0/22:4(7Z,10Z,13Z,16Z)): Endoplasmic Reticulum Membrane => Mitochondrial membrane